MNXR161608: Phospholipid: diacylglycerol acyltransferase (14:0/20:5(5Z,8Z,11Z,14Z,17Z)/20:4(5Z,8Z,11Z,14Z))

Reaction: 1,2-Diacyl-sn-glycerol(14:0/20:5(5Z,8Z,11Z,14Z,17Z)) + Phosphatidylethanolamine(18:1(9Z)/20:4(5Z,8Z,11Z,14Z)) = Triacylglycerol (14:0/20:5(5Z,8Z,11Z,14Z,17Z)/20:4(5Z,8Z,11Z,14Z)) + 1-Oleoylglycerophosphoethanolamine (Delta 9)
Not balanced or not checked.
Compounds:
- 1,2-Diacyl-sn-glycerol(14:0/20:5(5Z,8Z,11Z,14Z,17Z)) (MNXM1091508; biggM:12dgr140205n3)
- Phosphatidylethanolamine(18:1(9Z)/20:4(5Z,8Z,11Z,14Z)) (MNXM1093882; biggM:pe1819Z204n6)
- Triacylglycerol (14:0/20:5(5Z,8Z,11Z,14Z,17Z)/20:4(5Z,8Z,11Z,14Z)) (MNXM1094168; biggM:tag140205n3204n6)
- 1-Oleoylglycerophosphoethanolamine (Delta 9) (MNXM9584; biggM:peole_hs), C23H46NO7P, charge 0, SMILES CCCCCCCC/C=C/CCCCCCCC(=O)OCC(O)COP(=O)(O)OCCN

The same reaction in each source database:
- BiGG PLDAGAT_MYRS_EPA_ARA_PE_14_c (Phospholipid: diacylglycerol acyltransferase (14:0/20:5(5Z,8Z,11Z,14Z,17Z)/20:4(5Z,8Z,11Z,14Z))): 1-Acyl-sn-glycero-3-phosphoethanolamine (n-C18:1) + Triacylglycerol (14:0/20:5(5Z,8Z,11Z,14Z,17Z)/20:4(5Z,8Z,11Z,14Z)) = 1,2-Diacyl-sn-glycerol(14:0/20:5(5Z,8Z,11Z,14Z,17Z)) + Phosphatidylethanolamine(18:1(9Z)/20:4(5Z,8Z,11Z,14Z))
